Prkce
Rattus norvegicus, iPTMnet

Note: the organism is that of the substrates

Substrates (phosphorylation sites) (1):
- Gja1 (gap junction protein, alpha 1): S368 (SIGNOR); PMID 10871288
